Relations of Homo sapiens SCN1A in HumanCyc, through Pathway Commons
Pathway Commons derived these pairs by rule from the database's reactions. Any PMIDs belong to those reactions, and may not test the pair.

SCN1A catalyses a step that follows the step catalysed by ATP1A1 [PMID 1309946, 1325650, 2430951, 2477373, 2559024, 2838329 and 51 more]; ATP1A2 [PMID 1309946, 1325650, 2430951, 2477373, 2559024, 2838329 and 51 more]; ATP1A3 [PMID 1309946, 1325650, 2430951, 2477373, 2559024, 2838329 and 51 more]; ATP1A4 [PMID 1309946, 1325650, 2430951, 2477373, 2559024, 2838329 and 51 more]; ATP1B1 [PMID 1309946, 1325650, 2430951, 2477373, 2559024, 2838329 and 51 more]; ATP1B2 [PMID 1309946, 1325650, 2430951, 2477373, 2559024, 2838329 and 51 more]; ATP1B3 [PMID 1309946, 1325650, 2430951, 2477373, 2559024, 2838329 and 51 more]; FXYD2 [PMID 1309946, 1325650, 2430951, 2477373, 2559024, 2838329 and 51 more]; NKAIN1; NKAIN2; NKAIN3; NKAIN4; SLC24A2; SLC24A3; SLC24A4; SLC24A5; SLC8A1; SLC8A2.
SCN1A catalyses a step that precedes the step catalysed by ATP1A1 [PMID 1309946, 1325650, 2430951, 2477373, 2559024, 2838329 and 51 more]; ATP1A2 [PMID 1309946, 1325650, 2430951, 2477373, 2559024, 2838329 and 51 more]; ATP1A3 [PMID 1309946, 1325650, 2430951, 2477373, 2559024, 2838329 and 51 more]; ATP1A4 [PMID 1309946, 1325650, 2430951, 2477373, 2559024, 2838329 and 51 more]; ATP1B1 [PMID 1309946, 1325650, 2430951, 2477373, 2559024, 2838329 and 51 more]; ATP1B2 [PMID 1309946, 1325650, 2430951, 2477373, 2559024, 2838329 and 51 more]; ATP1B3 [PMID 1309946, 1325650, 2430951, 2477373, 2559024, 2838329 and 51 more]; FXYD2 [PMID 1309946, 1325650, 2430951, 2477373, 2559024, 2838329 and 51 more]; NKAIN1; NKAIN2; NKAIN3; NKAIN4; SLC24A2; SLC24A3; SLC24A4; SLC24A5 [PMID 1309946, 1325650, 7720699, 8626462, 8987816, 9037075 and 41 more]; SLC8A1; SLC8A2.
SCN1A controls transport of the chemical sodium(1+) [PMID 1309946, 1325650, 7720699, 8626462, 8987816, 9037075 and 38 more].